MCCC1: innate immunity interactions
Curated in InnateDB. Organism: Homo sapiens.

- RNF2 (RING1B) physically associates with MCCC1 (physical association). anti bait coimmunoprecipitation, epithelial cell, prostate gland, PMID 24457600